Riboflavin biosynthesis in Brevibacillus brevis (strain 47 / JCM 6285 / NBRC 100599)

Class: Cofactor biosynthesis

Sub-pathway: 2-hydroxy-3-oxobutyl phosphate from D-ribulose 5-phosphate
Step 1 of 1: Riboflavin biosynthesis protein RibBA, gene ribBA (BBR47_48120), UniProt C0ZKW2, EC 4.1.99.12, 3.5.4.25
  D-ribulose 5-phosphate = (2S)-2-hydroxy-3-oxobutyl phosphate + formate + H(+) [RHEA:18457]
  GTP + 4 H2O = 2,5-diamino-6-hydroxy-4-(5-phosphoribosylamino)-pyrimidine + formate + 2 phosphate + 3 H(+) [RHEA:23704]
  Cofactors: Mg(2+), Mn(2+), Zn(2+)
  Evidence for the pathway: by sequence model

Sub-pathway: 5-amino-6-(D-ribitylamino)uracil from GTP
Step 1 of 4: Riboflavin biosynthesis protein RibBA, gene ribBA (BBR47_48120), UniProt C0ZKW2, EC 4.1.99.12, 3.5.4.25
  D-ribulose 5-phosphate = (2S)-2-hydroxy-3-oxobutyl phosphate + formate + H(+) [RHEA:18457]
  GTP + 4 H2O = 2,5-diamino-6-hydroxy-4-(5-phosphoribosylamino)-pyrimidine + formate + 2 phosphate + 3 H(+) [RHEA:23704]
  Cofactors: Mg(2+), Mn(2+), Zn(2+)
  Function: Catalyzes the conversion of D-ribulose 5-phosphate to formate and 3,4-dihydroxy-2-butanone 4-phosphate.
  Function: Catalyzes the conversion of GTP to 2,5-diamino-6-ribosylamino-4(3H)-pyrimidinone 5'-phosphate (DARP), formate and pyrophosphate.
  Evidence for the pathway: by sequence model
